Left side:
- 2-glyceryl-prostaglandin H2 [prostaglandin H2 2-glyceryl ester]: CHEBI:85166; formula C23H38O7, charge 0; SMILES CCCCC[C@H](O)/C=C/[C@@H]1[C@@H](C/C=C\CCCC(=O)OC(CO)CO)[C@@H]2C[C@H]1OO2
Right side:
- 2-glyceryl-prostaglandin E2 [prostaglandin E2 2-glyceryl ester]: CHEBI:137172; formula C23H38O7, charge 0; SMILES CCCCC[C@H](O)/C=C/[C@H]1[C@H](O)CC(=O)[C@@H]1C/C=C\CCCC(=O)OC(CO)CO
Reaction SMILES (left to right): CCCCC[C@H](O)/C=C/[C@@H]1[C@@H](C/C=C\CCCC(=O)OC(CO)CO)[C@@H]2C[C@H]1OO2>>CCCCC[C@H](O)/C=C/[C@H]1[C@H](O)CC(=O)[C@@H]1C/C=C\CCCC(=O)OC(CO)CO
Status: approved, chemically balanced.

Enzymes curated in Swiss-Prot (7 proteins, 7 organisms):
- Homo sapiens (Human): PTGES, Prostaglandin E synthase (O14684; physiological direction left-to-right; experimental; PMID:12244105)
- Bos taurus (Bovine): PTGES, Prostaglandin E synthase (Q95L14; physiological direction left-to-right; by similarity)
- Canis lupus familiaris (Dog) (Canis familiaris): PTGES, Prostaglandin E synthase (A0SYQ0; physiological direction left-to-right; by similarity)
- Equus caballus (Horse): PTGES, Prostaglandin E synthase (Q8HZJ2; physiological direction left-to-right; by similarity)
- Macaca fascicularis (Crab-eating macaque) (Cynomolgus monkey): PTGES, Prostaglandin E synthase (Q6PWL6; physiological direction left-to-right; by similarity)
- Mus musculus (Mouse): Ptges, Prostaglandin E synthase (Q9JM51; physiological direction left-to-right; by similarity)
- Rattus norvegicus (Rat): Ptges, Prostaglandin E synthase (Q9JHF3; physiological direction left-to-right; by similarity)

Literature: PMID:12244105

These participants make up RHEA:53324: 2-glyceryl-prostaglandin H2 = 2-glyceryl-prostaglandin E2
